Category: Microcephaly
Organism: Homo sapiens
Source: DisGeNet, disease

Members (123):
AKT3, ANKLE2, AP4B1, AP4E1, AP4M1, AP4S1, ARCN1, ARFGEF2, ASPM, ATRX, BPTF, BUB1B, CASK, CDK13, CDK5RAP2, CDK6, CDKL5, CDT1, CENPE, CEP135, CEP152, CEP63, CPAP, CTCF, DNA2, DNM1L, DONSON, DYNC1H1, DYRK1A, EFTUD2, EIF2S3, ERCC6, FDXR, FOXG1, H4C4, IER3IP1, KIF11, KIF14, KIF2A, KIF5C, KIFBP, KLHL7, KNL1, LAGE3, LARP7, LIG4, MCPH1, MECP2, MED17, MFSD2A
MIR17HG, MRE11, MSMO1, NACC1, NBN, NCAPD2, NCAPD3, NCAPH, NDE1, NHEJ1, NIN, NUP107, NUP188, ORC1, ORC4, ORC6, OSGEP, PAFAH1B1, PCNT, PHC1, PLK4, PNKP, POGZ, POMT1, PPP1R15B, PQBP1, PTPN23, PUF60, RAB18, RAB3GAP1, RAB3GAP2, RAC1, RARS2, RBBP8, RTTN, RUSC2, SASS6, SELENOI, SIN3A, SLC1A4, SLC25A19, SLC2A1, SLC9A6, STAG1, STAMBP, STIL, TAF2, TBC1D20, TBCD, TCF4
TP53RK, TPRKB, TRAIP, TRAPPC12, TRAPPC6B, TRAPPC9, TRIP13, TRIT1, TRMT10A, TSEN2, TSEN34, TSEN54, TUBB2B, TUBG1, TUBGCP6, UBE3A, UNC80, USP18, VRK1, WDR62, ZC4H2, ZEB2, ZNF335